2,2-bis(4-hydroxyphenyl)-1,1,1-trichloroethane
Mus musculus, Comparative Toxicogenomics Database, MeSH C404910

2,2-bis(4-hydroxyphenyl)-1,1,1-trichloroethane results in increased expression of mRNA:
- Akirin1, Btbd10, C2cd2l, Cdc42se1, Chst8, Crispld2, Dennd2a, Eif2s2, Etf1, Map2k1, Nup50, Pde12, Ppp1r15b, Ppp4r1, Prrx2, Mak16, Rrp1b, Slc7a6, Synpo, Tmem183a, Ube2f, Utp6 (PMID 25575267)
- Aurkb, Axin1, Ccn1, Ccnb2, Cdk1, Cdkn1a, Dhcr24, Errfi1, Fos, Gadd45g, Gna12, Inhbb, Mad2l1, Nr4a1, Per1, Ppp2r2c, Stat5a, Ube2c, Wnt4 (PMID 20826375)
- Esr2, Mgst1 (PMID 11509743)
- Igf1 (PMID 10965916)
- Ltf (PMID 11908639)

2,2-bis(4-hydroxyphenyl)-1,1,1-trichloroethane results in decreased expression of mRNA:
- Acrbp, Akap17b, Amer1, Qtgal, Bmf, Cd99l2, Cnrip1, Dtx4, Ip6k2, Lpar4, Lsm10, Mir99ahg, Pik3ip1, Polg2, Sirt3, Thra, Zfp688 (PMID 25575267)
- Ar, Cyp17a1, Esr1, Esr2, Igf1, Igfbp5, Jund, Pgr (PMID 11509743)
- Gnrh1 (PMID 10537130)

2,2-bis(4-hydroxyphenyl)-1,1,1-trichloroethane results in increased expression of protein:
- Bcl2, Ccnd2, Cdk4 (PMID 15525693)
- C3, Ltf (PMID 11390168)
- Pcna (PMID 10965916)

2,2-bis(4-hydroxyphenyl)-1,1,1-trichloroethane results in decreased expression of protein:
- Bax (PMID 15525693)

2,2-bis(4-hydroxyphenyl)-1,1,1-trichloroethane affects the activity of protein:
- Esr1 (PMID 21251949)

2,2-bis(4-hydroxyphenyl)-1,1,1-trichloroethane binds to protein:
- Esr1 (PMID 11162928)

2,2-bis(4-hydroxyphenyl)-1,1,1-trichloroethane binds to protein modified form:
- Ppara (PMID 29128640)

Interactions in context:
- ESR1 protein affects the susceptibility to [2,2-bis(4-hydroxyphenyl)-1,1,1-trichloroethane affects the expression of AHR mRNA] (PMID 21252393)
- [Estradiol co-treated with 2,2-bis(4-hydroxyphenyl)-1,1,1-trichloroethane] results in decreased expression of AR mRNA (PMID 11509743)
- [Estradiol co-treated with 2,2-bis(4-hydroxyphenyl)-1,1,1-trichloroethane] results in increased expression of CLU mRNA (PMID 11509743)
- [Estradiol co-treated with 2,2-bis(4-hydroxyphenyl)-1,1,1-trichloroethane] results in decreased expression of CYP17A1 mRNA (PMID 11509743)
- ESR1 protein affects the susceptibility to [2,2-bis(4-hydroxyphenyl)-1,1,1-trichloroethane results in decreased expression of CYP3A41A mRNA] (PMID 21252393)
- ESR1 protein promotes the reaction [2,2-bis(4-hydroxyphenyl)-1,1,1-trichloroethane results in increased phosphorylation of and results in increased activity of IGF1R protein] (PMID 10965916)
- ESR1 protein results in increased susceptibility to 2,2-bis(4-hydroxyphenyl)-1,1,1-trichloroethane (PMID 21252393)
- [Estradiol co-treated with 2,2-bis(4-hydroxyphenyl)-1,1,1-trichloroethane] results in decreased expression of ESR1 mRNA (PMID 11509743)
- ESR2 protein alternative form inhibits the reaction [2,2-bis(4-hydroxyphenyl)-1,1,1-trichloroethane results in increased expression of ESR2 protein] (PMID 27634370)
- [Estradiol co-treated with 2,2-bis(4-hydroxyphenyl)-1,1,1-trichloroethane] results in decreased expression of ESR2 mRNA (PMID 11509743)
- [Estradiol co-treated with 2,2-bis(4-hydroxyphenyl)-1,1,1-trichloroethane] results in increased expression of ESR2 mRNA (PMID 11509743)
- NCOA1 protein promotes the reaction [2,2-bis(4-hydroxyphenyl)-1,1,1-trichloroethane results in increased expression of ESR2 protein] (PMID 27634370)
- NCOA2 protein promotes the reaction [2,2-bis(4-hydroxyphenyl)-1,1,1-trichloroethane results in increased expression of ESR2 protein] (PMID 27634370)
- NCOA3 protein promotes the reaction [2,2-bis(4-hydroxyphenyl)-1,1,1-trichloroethane results in increased expression of ESR2 protein alternative form] (PMID 27634370)
- [Estradiol co-treated with 2,2-bis(4-hydroxyphenyl)-1,1,1-trichloroethane] results in decreased expression of GPX3 mRNA (PMID 11509743)
- [Estradiol co-treated with 2,2-bis(4-hydroxyphenyl)-1,1,1-trichloroethane] results in increased expression of GPX3 mRNA (PMID 11509743)
- [Estradiol co-treated with 2,2-bis(4-hydroxyphenyl)-1,1,1-trichloroethane] results in decreased expression of IGF1 mRNA (PMID 11509743)
- 2,2-bis(4-hydroxyphenyl)-1,1,1-trichloroethane results in increased phosphorylation of and results in increased activity of IGF1R protein (PMID 10965916)
- [Estradiol co-treated with 2,2-bis(4-hydroxyphenyl)-1,1,1-trichloroethane] results in decreased expression of IGFBP5 mRNA (PMID 11509743)
- [Estradiol co-treated with 2,2-bis(4-hydroxyphenyl)-1,1,1-trichloroethane] results in decreased expression of JUND mRNA (PMID 11509743)
- [Estradiol co-treated with 2,2-bis(4-hydroxyphenyl)-1,1,1-trichloroethane] results in increased expression of MGST1 mRNA (PMID 11509743)
- [Estradiol co-treated with 2,2-bis(4-hydroxyphenyl)-1,1,1-trichloroethane] results in decreased expression of PGR mRNA (PMID 11509743)
- [Estradiol co-treated with 2,2-bis(4-hydroxyphenyl)-1,1,1-trichloroethane] results in increased expression of PGR mRNA (PMID 11509743)
